2-Methylnaphthalene (anaerobic): biotransformation pathway (enviPath, EAWAG-BBD)

2-methylnaphthalene is one of the most toxic constituents of the water-soluble fraction of crude and fuel oils ([http://www.ncbi.nlm.nih.gov/pubmed/12687299|Basu et al., 2003]; [http://www.ncbi.nlm.nih.gov/pubmed/9073471|Murata et al., 1997]). Given its potential to contaminate groundwater and other resources, the capacity of microorganisms to degrade it in situ is of considerable interest. 2-Methylnaphthalene is readily metabolized under aerobic conditions ([http://www.ncbi.nlm.nih.gov/pubmed/8042906|Mahajan et al., 1994]), and the well documented aerobic 2-methylnaphthalene degradation pathway is described elsewhere in this database. More recently, an anaerobic degradation pathway has been demonstrated in the laboratory and several of its metabolites found in subsurface petroleum reservoirs, providing evidence for its widespread occurence in nature ([http://www.ncbi.nlm.nih.gov/pubmed/15372028|Aitken et al., 2004]). Although efforts to isolate a particular strain capable of carrying out this pathway have not yet been successful, multiple studies have documented the degradation of 2-methylnaphthalene to 2-naphthoic acid by sulfate-reducing bacterial cultures (e.g., [http://www.ncbi.nlm.nih.gov/pubmed/11097910|Annweiler et al., 2000]; [http://www.ncbi.nlm.nih.gov/pubmed/11440239|Zang et al., 2000]). The pathway listed here, proposed by [http://www.ncbi.nlm.nih.gov/pubmed/15500985|Safinowski and Meckenstock (2004)], begins with the addition of fumerate to the 2-methyl group, followed by conversion to 2-naphthoic acid. The aromatic rings are then reduced and broken ([http://www.ncbi.nlm.nih.gov/pubmed/11823228|Annweiler et al., 2002]). Some metabolites in these latter steps of the pathway are very likely CoA esters but are depicted as free acids because the CoA esters have not yet been identified.